ADP-L-glycero-beta-D-manno-heptose biosynthesis in Shewanella putrefaciens (strain CN-32 / ATCC BAA-453)

Class: Nucleotide-sugar biosynthesis

Sub-pathway: ADP-L-glycero-beta-D-manno-heptose from D-glycero-beta-D-manno-heptose 7-phosphate
Step 1 of 4: Bifunctional protein HldE, gene hldE (Sputcn32_3069), UniProt A4Y9Z9, EC 2.7.1.167, 2.7.7.70
  D-glycero-beta-D-manno-heptose 7-phosphate + ATP = D-glycero-beta-D-manno-heptose 1,7-bisphosphate + ADP + H(+) [RHEA:27473]
  D-glycero-beta-D-manno-heptose 1-phosphate + ATP + H(+) = ADP-D-glycero-beta-D-manno-heptose + diphosphate [RHEA:27465]
  Evidence for the pathway: by sequence model
Step 3 of 4: Bifunctional protein HldE, gene hldE (Sputcn32_3069), UniProt A4Y9Z9, EC 2.7.1.167, 2.7.7.70
  D-glycero-beta-D-manno-heptose 7-phosphate + ATP = D-glycero-beta-D-manno-heptose 1,7-bisphosphate + ADP + H(+) [RHEA:27473]
  D-glycero-beta-D-manno-heptose 1-phosphate + ATP + H(+) = ADP-D-glycero-beta-D-manno-heptose + diphosphate [RHEA:27465]
  Evidence for the pathway: by sequence model
